MNXR130367: phosphopyruvate hydratase

Reaction: 2-Phosphonomethyl-3-hydroxypropanoate (MNXM166011) = alpha-(Dihydroxyphosphinylmethyl)acrylate (MNXM166929) + H2O (WATER)
Mass and charge balanced.
Compounds:
- 2-Phosphonomethyl-3-hydroxypropanoate (MNXM166011; sabiorkM:26336), C4H9O6P, charge 0, SMILES O=C(O)C(CO)CP(=O)(O)O
- alpha-(Dihydroxyphosphinylmethyl)acrylate (MNXM166929; sabiorkM:26335), C4H7O5P, charge 0, SMILES C=C(CP(=O)(O)O)C(=O)O
- H2O (WATER; mnx:WATER), H2O, charge 0, SMILES [H]O[H]
EC numbers: 4.2.1.11 (phosphopyruvate hydratase)

The same reaction in each source database:
- SABIO-RK 11269: H2O + alpha-(Dihydroxyphosphinylmethyl)acrylate = 2-Phosphonomethyl-3-hydroxypropanoate
